ModelSEED biochemistry: compounds

phosphatidylglycerol (1-palmitoyl, 2-lactobacilloyl) (cpd32087): formula C41H78O10P, charge -1, mass 762.035; SMILES CCCCCCCCCCCCCCCC(=O)OC[C@H](COP(=O)([O-])OC[C@@H](O)CO)OC(=O)CCCCCCCCCC1CC1CCCCCC; InChIKey SVTCSHZHAPWHDA-NIJRPICPSA-M; MetaCyc CPD-18406
kanamycin B 2''-phosphate (cpd32089): formula C18H41N5O13P, charge 3, mass 566.521; SMILES [NH3+]C[C@H]1O[C@H](O[C@H]2[C@H](O)[C@@H](O[C@H]3O[C@H](CO)[C@@H](O)[C@H]([NH3+])[C@H]3OP(=O)([O-])[O-])[C@H]([NH3+])C[C@@H]2[NH3+])[C@H]([NH3+])[C@@H](O)[C@@H]1O; InChIKey WTVPFYFBRXKERY-XKKMFIIVSA-Q; MetaCyc CPD-18047; reaction: GTP + Bekanamycin <=> GDP + H+ + kanamycin B 2''-phosphate (rxn46913)
scalar-17(25)-en-19-ol (cpd32091): formula C25H42O, charge 0, mass 358.606; SMILES C=C1CC[C@@H]2[C@](C)(CCC3[C@@]4(C)CCCC(C)(C)C4CC[C@]32C)[C@H]1CO; InChIKey WVKSTABIRLGGSH-PVTHSSJPSA-N; MetaCyc CPD-16978; ChEBI 167124; reaction: all-E-geranylfarnesol => scalar-17(25)-en-19-ol (rxn48411)
aldehydo-mycinose (cpd32093): formula C8H16O5, charge 0, mass 192.211; SMILES CO[C@H]([C@H](O)[C@@H](C)O)[C@H](C=O)OC; InChIKey QGQQTJFIYNGSEU-CWKFCGSDSA-N; MetaCyc CPD-15549
3,6,8-tribromooxanthren-1-ol (cpd32095): formula C12H5Br3O3, charge 0, mass 436.882; SMILES Oc1cc(Br)cc2c1Oc1cc(Br)cc(Br)c1O2; InChIKey XZPITRJUKODSMI-UHFFFAOYSA-N; synonyms spongiadioxin C; MetaCyc CPD-20564; reaction: H+ + 2,4-dibromo-6-(2,4-dibromo-6-hydroxyphenoxy)phenol <=> HBr + 3,6,8-tribromooxanthren-1-ol (rxn42387)
mupirocin H (cpd32098): formula C14H24O5, charge 0, mass 272.341; SMILES C[C@H](O)[C@H](C)/C=C/C[C@@H](C)[C@@H](O)[C@H]1OC(=O)C[C@@H]1O; InChIKey AKVNYEYIRKXNJP-JZTXUPKOSA-N; MetaCyc CPD-21455
(R)-tetrahydropapaverine (cpd32103): formula C20H26NO4, charge 1, mass 344.43; SMILES COc1ccc(C[C@H]2[NH2+]CCc3cc(OC)c(OC)cc32)cc1OC; InChIKey YXWQTVWJNHKSCC-MRXNPFEDSA-O; synonyms (1R)-1-[(3,4-dimethoxyphenyl)methyl]-6,7-dimethoxy-1,2,3,4-tetrahydroisoquinolin-2-ium; (R)-tetrahydropapaverine cation; (R)-tetrahydropapaverinium; MetaCyc CPD-19772; ChEBI 134211; reaction: S-Adenosyl-L-methionine + (R)-tetrahydropapaverine <=> S-Adenosyl-homocysteine + H+ + (R)-N-methyltetrahydropapaverine (rxn53170)
N-acetyl-tabtoxinine-beta-lactam (cpd32104): formula C9H13N2O5, charge -1, mass 229.212; SMILES CC(=O)N[C@@H](CC[C@]1(O)CNC1=O)C(=O)[O-]; InChIKey NWALZXMQMQDKNJ-RCOVLWMOSA-M; MetaCyc CPD-20758; reaction: Acetyl-CoA + tabtoxinine-beta-lactam <=> CoA + H+ + N-acetyl-tabtoxinine-beta-lactam (rxn44104)
2,4-dioxo-4-phenylbutanoate (cpd32105): formula C10H7O4, charge -1, mass 191.163; SMILES O=C([O-])C(=O)CC(=O)c1ccccc1; InChIKey JGKFWCXVYCDKDU-UHFFFAOYSA-M; synonyms 2,4-dioxo-4-phenylbutyrate; MetaCyc CPD0-2523
2-octaprenylbenzene-1,4-diol (cpd32107): formula C46H70O2, charge 0, mass 655.058; SMILES CC(C)=CCC/C(C)=C/CC/C(C)=C/CC/C(C)=C/CC/C(C)=C/CC/C(C)=C/CC/C(C)=C/CC/C(C)=C/Cc1cc(O)ccc1O; InChIKey RFUXBANISHMTPU-LQOKPSQISA-N; synonyms 2-octaprenylhydroquinone; 6-all trans-octaprenyl-1,4-benzoquinol; MetaCyc CPD-19792
oryzalexin F (cpd32109): formula C20H32O2, charge 0, mass 304.472; SMILES C=C[C@@]1(C)C=C2CC[C@@H]3C(C)(CO)[C@H](O)CC[C@@]3(C)[C@@H]2CC1; InChIKey OJSKJQFODPKTBT-QNSYIDHGSA-N; MetaCyc CPD-16615
a partially deacetylated poly-beta-1,6-N-acetyl-D-glucosamine (fragment 1) (cpd32110): formula C14H26N2O10R, charge 1; SMILES *OC[C@H]1OC(OC[C@H]2O[C@@H](O)[C@H](NC(C)=O)[C@@H](O)[C@@H]2O)[C@H]([NH3+])[C@@H](O)[C@@H]1O; MetaCyc CPD-21406; reaction: H2O + a partially deacetylated poly-beta-1,6-N-acetyl-D-glucosamine I <=> a partially deacetylated poly-beta-1,6-N-acetyl-D-glucosamine (fragment 1) + a partially deacetylated poly-beta-1,6-N-acetyl-D-glucosamine (fragment 2) (rxn41050)
a-dara-PEN-1:4 (cpd32111): synonyms alpha-D-Araf; MetaCyc A-DARA-PEN-1:4
2Z,4E,6E-allofarnesene (cpd32112): formula C15H24, charge 0, mass 204.355; SMILES C\C=C(C)/C=C/C=C(\C)CCC=C(C)C; InChIKey JEKGHHPMLRLCIW-PTXCUWFCSA-N; MetaCyc CPD-20098
3-O-beta-D-glucosyl-diosgenin (cpd32114): formula C33H52O8, charge 0, mass 576.769; SMILES C[C@@H]1CCC2(OC1)O[C@H]1C[C@H]3[C@@H]4CC=C5C[C@@H](O[C@@H]6O[C@H](CO)[C@@H](O)[C@H](O)[C@H]6O)CC[C@]5(C)[C@H]4CC[C@]3(C)C1[C@@H]2C; InChIKey WXMARHKAXWRNDM-SDVGVXBASA-N; MetaCyc CPD-15440; reaction: 2 H2O + 3-O-[alpha-L-Rha-(1->4)-[alpha-L-Rha-(1->2)]-beta-D-Glc]-diosgenin => 2 L-Rhamnose + 3-O-beta-D-glucosyl-diosgenin (rxn45547)
(2R,3S)-3,5-dihydroxy-2-methyl-2,3-dihydropyran-4-one (cpd32116): formula C6H8O4, charge 0, mass 144.127; SMILES C[C@H]1OCC(=O)C(=O)[C@H]1O; InChIKey ZNVPDAPIKJFTLK-WUJLRWPWSA-N; MetaCyc CPD-18174
cardiolipin (tetratetradecanoyl, n-C14:0) (cpd32117): formula C65H124O17P2, charge -2, mass 1239.632; SMILES CCCCCCCCCCCCCC(=O)OC[C@H](COP(=O)([O-])OCC(O)COP(=O)([O-])OC[C@@H](COC(=O)CCCCCCCCCCCCC)OC(=O)CCCCCCCCCCCCC)OC(=O)CCCCCCCCCCCCC; InChIKey SDCJNZZAOLRVCP-GTOSQJSUSA-L; MetaCyc CPD-19676
(2S,3R,4S,5R)-6,6-dimethyltetrahydro-2H-pyran-2,3,4,5-tetraol (cpd32118): formula C7H14O5, charge 0, mass 178.185; SMILES CC1(C)OC(O)[C@H](O)[C@H](O)[C@H]1O; InChIKey JXMNUDDLKRSCSG-JMSAOHGTSA-N; synonyms 4-O-demethyl-L-noviose; 6-deoxy-5-methyl-L-altropyranose; demethylnoviose; MetaCyc CPD-15426
isovitexin 2''-O-beta-D-glucosyl 7-O-galactoside (cpd32119): formula C33H39O20, charge -1, mass 756.667; SMILES O=c1cc(-c2ccc(O)cc2)oc2cc(O[C@H]3O[C@H](CO)[C@H](O)[C@H](O)[C@H]3O)c([C@@H]3O[C@H](CO)[C@@H](O)[C@H](O)[C@H]3O[C@@H]3O[C@H](CO)[C@@H](O)[C@H](O)[C@H]3O)c([O-])c12; InChIKey HCMCYDZSIBHFMM-ZPWJFTFMSA-M; MetaCyc CPD-18169; reaction: Isovitexin 2''-O-beta-D-glucoside + UDP-D-galactopyranose => UDP + 2 H+ + isovitexin 2''-O-beta-D-glucosyl 7-O-galactoside (rxn44799)
(6R)-2,2,6-trimethyl-1,4-cyclohexanedione (cpd32121): formula C9H14O2, charge 0, mass 154.208; SMILES C[C@@H]1CC(=O)CC(C)(C)C1=O; InChIKey HVHHZSFNAYSPSA-ZCFIWIBFSA-N; synonyms (-)-(6R)-2,2,6-trimethyl-1,4-cyclohexandione; (R)-2,2,6-trimethyl-1,4-cyclohexanedione; levodione; MetaCyc CPD-21422; ChEBI 86400; reaction: NAD + (4R,6R)-actinol <=> NADH + H+ + (6R)-2,2,6-trimethyl-1,4-cyclohexanedione (rxn41801)
GA6 (cpd32123): formula C19H21O6, charge -1, mass 345.371; SMILES C=C1C[C@]23C[C@@]1(O)CC[C@H]2[C@@]12CC4OC4[C@](C)(C(=O)O1)[C@H]2[C@@H]3C(=O)[O-]; InChIKey XNBWKKYPKJHUKD-SUPOWNCOSA-M; synonyms gibberellic acid A6; gibberellin A6; MetaCyc CPD-15218; reaction: O2 + 2-Oxoglutarate + Gibberellin A5 => CO2 + Succinate + GA6 (rxn42565)
1-undecanol (cpd32124): formula C11H24O, charge 0, mass 172.31; SMILES CCCCCCCCCCCO; InChIKey KJIOQYGWTQBHNH-UHFFFAOYSA-N; synonyms Hendecanoic alcohol; n-Hendecylenic alcohol; n-undecanol; n-undecyl alcohol; undecan-1-ol; undecyl alcohol; MetaCyc CPD-17288; ChEBI 87499; reaction: NADP + 1-undecanol <=> NADPH + H+ + undecanal (rxn54461)
3-bromobenzoate (cpd32125): formula C7H4BrO2, charge -1, mass 200.011; SMILES O=C([O-])c1cccc(Br)c1; InChIKey VOIZNVUXCQLQHS-UHFFFAOYSA-M; MetaCyc CPD-21524
3,4,6-tribromobenzene-1,2-diol (cpd32126): formula C6H3Br3O2, charge 0, mass 346.8; SMILES Oc1c(Br)cc(Br)c(Br)c1O; InChIKey IGIRETJJHMVFCS-UHFFFAOYSA-N; synonyms 3,4,6-tribromocatechol; MetaCyc CPD-20610
(1S)-1-phenylethane-1,2-diol (cpd32127): formula C8H10O2, charge 0, mass 138.166; SMILES OC[C@@H](O)c1ccccc1; InChIKey PWMWNFMRSKOCEY-MRVPVSSYSA-N; synonyms (S)-1-phenylethane-1,2-diol; MetaCyc CPD-20312; reaction: H2O + 2-Phenyloxirane <=> (1S)-1-phenylethane-1,2-diol (rxn44511)
2,5-dimethyl-4-hydroxy-3(2H)-furanone 6'O-malonyl-beta-D-glucopyranoside (cpd32128): formula C15H19O11, charge -1, mass 375.308; SMILES CC1=C(O[C@@H]2O[C@H](COC(=O)CC(=O)[O-])[C@@H](O)[C@H](O)[C@H]2O)C(=O)C(C)O1; InChIKey QJYOBEMAMLWZTF-ALQFCZPRSA-M; synonyms malonyl-furaneol glucopyranoside; MetaCyc CPD-17454; reaction: Malonyl-CoA + 2,5-dimethyl-4-hydroxy-3(2H)-furanone 6'O-malonyl-beta-D-glucopyranoside <=> CoA + 2,5-dimethyl-4-hydroxy-3(2H)-furanone 6'O-malonyl-beta-D-glucopyranoside (rxn47500)
phosphatidylglycerolphosphate (1-myristoyl, 2-palmitoleoyl) (cpd32129): formula C36H67O13P2, charge -3, mass 769.865; SMILES CCCCCC/C=C\CCCCCCCC(=O)O[C@H](COC(=O)CCCCCCCCCCCCC)COP(=O)([O-])OC[C@@H](O)COP(=O)([O-])[O-]; InChIKey QHICLUGVKKAUEG-RMXHKZMYSA-K; MetaCyc CPD-18397
4-phenyl-1,2-benzopyrone (cpd32131): formula C15H10O2, charge 0, mass 222.243; SMILES O=c1cc(-c2ccccc2)c2ccccc2o1; InChIKey SAZHWFFOFMSQPA-UHFFFAOYSA-N; synonyms 4-phenylcoumarine; MetaCyc CPD-15822
Coalpha-[alpha-(2-methyladenin-7-yl)]-Cobeta-adenosylcobamide (cpd32132): formula C69H97CoN21O17P, charge 0, mass 1582.559; SMILES CC1=C2[N+]3=C(C=C4[N+]5=C(C(C)=C6[N]7[C@@H]8[C@H](CC(N)=O)[C@]6(C)CCC(=O)NC[C@@H](C)OP(=O)([O-])O[C@H]6[C@@H](O)[C@H](O[C@@H]6CO)n6c[n+](c9nc(C)nc(N)c96)[Co-3]753([CH2][C@H]3O[C@@H](n5cnc6c(N)ncnc65)[C@H](O)[C@@H]3O)[N+]3=C1[C@@H](CCC(N)=O)[C@](C)(CC(N)=O)[C@]83C)[C@@H](CCC(N)=O)C4(C)C)[C@@H](CCC(N)=O)[C@]2(C)CC(N)=O; InChIKey KIEGZOJCNMVGDW-YOIGBNESSA-L; synonyms adenosyl-factor A; pseudo-adenosylcobamide B12d; MetaCyc CPD-20853; reaction: H2O + Coalpha-[alpha-(2-methyladenin-9-yl)]-Cobeta-adenosylcobamide 5'-phosphate <=> Phosphate + Coalpha-[alpha-(2-methyladenin-7-yl)]-Cobeta-adenosylcobamide (rxn45519)
alpha-D-idopyranuronate (cpd32133): formula C6H9O7, charge -1, mass 193.133; SMILES O=C([O-])[C@H]1O[C@H](O)[C@@H](O)[C@H](O)[C@H]1O; InChIKey AEMOLEFTQBMNLQ-CLQWQSTFSA-M; synonyms alpha-D-idopyranuronic acid; MetaCyc CPD-21253
2-mercapto-3-methyl-1-butanol (cpd32136): formula C5H12OS, charge 0, mass 120.209; SMILES CC(C)C(S)CO; InChIKey QBYYSQQYPUMFOX-UHFFFAOYSA-N; synonyms 3-methyl-2-sulfanylbutan-1-ol; MetaCyc CPD-21347
(E)-4-phenylbut-3-en-2-one (cpd32137): formula C10H10O, charge 0, mass 146.188; SMILES CC(=O)/C=C/c1ccccc1; InChIKey BWHOZHOGCMHOBV-BQYQJAHWSA-N; MetaCyc CPD-16997; reaction: Pyruvate + H+ + (E)-4-phenylbut-3-en-2-one => CO2 + (R)-phenylhexane-2,5-dione (rxn42848)
trans-2-hydroxyjasmonate sulfate (cpd32138): formula C12H16O7S, charge -2, mass 304.314; SMILES O=C([O-])C[C@H]1CCC(=O)[C@@H]1C/C=C\CCOS(=O)(=O)[O-]; InChIKey MLUJBNROAVANKK-BSANDHCLSA-L; MetaCyc CPD-19727
6-methyloctanoate (cpd32141): formula C9H17O2, charge -1, mass 157.232; SMILES CC[C@H](C)CCCCC(=O)[O-]; InChIKey GPOPHQSTNHUENT-QMMMGPOBSA-M; synonyms (6S)-6-methyloctanoate; MetaCyc CPD-16443
mupirocin W1 (cpd32142): formula C26H45O8, charge -1, mass 485.637; SMILES C/C(=C\C(=O)OCCCCCCCCC(=O)[O-])C[C@H](O)[C@H](O)[C@@H]1O[C@@H](C[C@@H](C)[C@H](C)O)C[C@H]1C; InChIKey DIEFVOWNNMGAJK-UXANMXHVSA-M; MetaCyc CPD-21457
rhizathalene A (cpd32143): formula C20H32, charge 0, mass 272.473; SMILES C=C(C)[C@H]1CC[C@]2(C)CC[C@@H](C)[C@]3(CC=C(C)CC3)[C@@H]12; InChIKey IIMQNFIZNZKEMW-SWBPCFCJSA-N; synonyms (1S,3'S,3a'S,5'R,7a'S)-4,5',7a'-trimethyl-3'-(prop-1-en-2-yl)-1',2',3',3a',5',6',7',7a'-octahydrospiro[cyclohex-3-ene-1,4'-indene]; MetaCyc CPD-20730; ChEBI 138656; reaction: Geranylgeranyl diphosphate => PPi + rhizathalene A (rxn48319)
a mature peptidoglycan with (L-alanyl-gamma-D-glutamyl-meso-2,6-diaminopimeloyl-glycine) tetrapeptide (cpd32144): formula C36H54N7O20R, charge -2; SMILES *O[C@H]1[C@H](O)[C@@H](NC(C)=O)[C@H](O[C@@H]2C3COC(O3)[C@H](NC(C)=O)[C@H]2O[C@H](C)C(=O)N[C@@H](C)C(=O)N[C@H](CCC(=O)N[C@@H](CCC[C@@H]([NH3+])C(=O)[O-])C(=O)NCC(=O)[O-])C(=O)[O-])O[C@@H]1CO; MetaCyc CPD-18809; reaction: a nascent peptidoglycan with (L-alanyl-gamma-D-glutamyl-meso-2,6-diaminopimeloyl-glycine) tetrapeptide <=> H+ + Bactoprenyl diphosphate + a mature peptidoglycan with (L-alanyl-gamma-D-glutamyl-meso-2,6-diaminopimeloyl-glycine) tetrapeptide (rxn46189)
4-hydroxybenzamide (cpd32145): formula C7H7NO2, charge 0, mass 137.138; SMILES NC(=O)c1ccc(O)cc1; InChIKey QXSAKPUBHTZHKW-UHFFFAOYSA-N; MetaCyc CPD-17684
sucrose-2-(2-methyl)butyryl-4-(4-methyl)pentanoate (cpd32147): formula C18H32O11, charge 0, mass 524.561; SMILES CC(C)CCC(=O)O[C@H]1[C@H](O)C[C@@H](O[C@]2(CO)O[C@H](CO)[C@@H](O)[C@@H]2O)O[C@@H]1CO; InChIKey JWOKVESDZVSFNI-ANKCGZBUSA-N; synonyms 2-(2-methyl)butanoyl-4-(4-methyl)pentanoyl-sucrose; MetaCyc CPD-20293